EC 7.1.2.1: P-type H+-exporting transporter (BRENDA) (part 4 of 4)

Protein in Populus euphratica: studied in [Yang 2007b]
Substrates and products in Populus euphratica: ATP + H2O + H+/in -> ADP + phosphate + H+/out [Yang 2007b]
Activators (+) in Populus euphratica: dithiothreitol (2 mM, 26% stimulation) [Yang 2007b]; NaCl (50 mm, 132% of initial activity, 150 mM, 156% of initial activity) [Yang 2007b]
Inhibitors (-) in Populus euphratica: N-ethylmaleimide (2 mM, 26% inhibition) [Yang 2007b]; oxidized glutathione [Yang 2007b]
KM in Populus euphratica: 0.65 mM for ATP (pH 6.5, 37°C) [Yang 2007b]
Localisation in Populus euphratica: plasma membrane [Yang 2007b]
Source tissue in Populus euphratica: callus [Yang 2007b]
pH optimum in Populus euphratica: 6.5 [Yang 2007b]
Temperature optimum in Populus euphratica: 37 °C [Yang 2007b]

Protein in Nicotiana tabacum: studied in [Gevaudant 2007]; cultivar Samsun [Drobny 2002]
Natural substrates and products in Nicotiana tabacum: ATP + H2O + H+[side 1] -> ADP + phosphate + H+[side 2] [Drobny 2002]
Localisation in Nicotiana tabacum: tonoplast [Drobny 2002]
Source tissue in Nicotiana tabacum: leaf [Drobny 2002]
Variants in Nicotiana tabacum: expression of wild-type gene in Nicotiana tabacum at 4fold increased level does not result in modification of external acidification rates, or any unusual phenotype despite markedly increased activity of H+-ATPase activity. Plants expressing a gene lacking the C-terminal 103 residues corresponding to the autoinhibitory domain and therefore a constitutively activated enzyme display a lower apoplastic and external root pH value, abnormal leaf inclination, and twisted stems. They also exhibit increased salt tolerance during germination and seedling growth [Gevaudant 2007]
Subunits in Nicotiana tabacum: x * 64000, SDS-PAGE [Drobny 2002]
Cloning in Nicotiana tabacum: expression in Nicotiana tabacum, either wild-type gene or gene lacking the C-terminal 103 residues corresponding to the autoinhibitory domain [Gevaudant 2007]
Purification in Nicotiana tabacum: Triton X-100 immunoprecipitation and A-Sepharose column chromatography [Drobny 2002]
Names used in Nicotiana tabacum: V-ATPase [Drobny 2002]; vacuolar-type H+-translocating ATPase [Drobny 2002]

Protein in Hordeum vulgare: cultivar Yangsimai 3 [Zhang 2018a]
Natural substrates and products in Hordeum vulgare: ATP + H2O + H+[side 1] -> ADP + phosphate + H+[side 2] [Zhang 2018a]
Inhibitors (-) in Hordeum vulgare: fusicoccin [Zhang 2018a]; vanadate [Zhang 2018a]
Function in Hordeum vulgare: physiological function (the enzyme is involved in this NH4+ efflux process of barley roots) [Zhang 2018a]
Expression in Hordeum vulgare: methyl-ammonium has no significant effect on enzyme activity [Zhang 2018a]; up-regulated (enzyme activity of barley roots under NH4+ nutrition (1 mM) is significantly higher than that under NO3- nutrition) [Zhang 2018a]
Localisation in Hordeum vulgare: plasma membrane [Zhang 2018a]
Source tissue in Hordeum vulgare: root [Zhang 2018a]
Names used in Hordeum vulgare: plasma membrane H+-ATPase [Zhang 2018a]; PM H+-ATPase [Zhang 2018a]

Protein in Wickerhamiella versatilis: studied in [Watanabe 1993]
Natural substrates and products in Wickerhamiella versatilis: ATP + H2O + H+/in -> ADP + phosphate + H+/out (activity is independent of growth phase) [Watanabe 1993]
Substrates and products in Wickerhamiella versatilis: ATP + H2O + H+/in -> ADP + phosphate + H+/out (specific for ATP) [Watanabe 1993]
Metals and ions in Wickerhamiella versatilis: Ca2+ (19% of the activity with Mg2+) [Watanabe 1993]; Co2+ (43% of the activity with Mg2+) [Watanabe 1993]; Mg2+ [Watanabe 1993]; Mn2+ (36% of the activity with Mg2+) [Watanabe 1993]; Zn2+ (33% of the activity with Mg2+) [Watanabe 1993]
Activators (+) in Wickerhamiella versatilis: NH4+ (markedly increases activity) [Watanabe 1993]
Localisation in Wickerhamiella versatilis: plasma membrane [Watanabe 1993]

Protein in Yarrowia lipolytica: studied in [Lobao 2007, Dorighetto Cogo 2018]
Natural substrates and products in Yarrowia lipolytica: ATP + H2O + H+[side 1] -> ADP + phosphate + H+[side 2] [Dorighetto Cogo 2018]
Activators (+) in Yarrowia lipolytica: AlK(SO4)2 (treatment of cells results in increase in vandate-sensitive H+-transport and in enzymatic activity, whereas yeast-hypha transition is inhibited) [Lobao 2007]; indole-3-acetic acid [Dorighetto Cogo 2018]; spermine (a concentration of 1 mM is the most effective) [Dorighetto Cogo 2018]
Inhibitors (-) in Yarrowia lipolytica: sodium orthovanadate (specific inhibitor) [Dorighetto Cogo 2018]
Function in Yarrowia lipolytica: physiological function (the enzyme generates the electrochemical proton-motive force across the membrane that drives the energy-dependent uptake of amino acids, sugars, nucleosides, and inorganic ions. In addition, H+ transport mediated by this enzyme contributes to the regulation of intracellular pH and surface pH along the hyphae) [Dorighetto Cogo 2018]
Localisation in Yarrowia lipolytica: plasma membrane [Dorighetto Cogo 2018]
Names used in Yarrowia lipolytica: plasma membrane H+-ATPase [Dorighetto Cogo 2018]; plasma membrane P-type H+-ATPase [Dorighetto Cogo 2018]

Protein in Coffea arabica: variety Caturra susceptible to pathogen Hemileia vastatrix and variety Colombia, resitant to Hemileia vastatrix [Osses 2006]
Substrates and products in Coffea arabica: ATP + H2O + H+/in -> ADP + phosphate + H+/out [Osses 2006]
Inhibitors (-) in Coffea arabica: Hemileia vastatrix (treatment with soluble fraction of urediospores induces specific inhibition of of the resistant variety's Colombia H+-ATPase and proton pump activities, while the inhibition of the Caturra variety's proton-pump acitivy is only 16.5%) [Osses 2006]
KM in Coffea arabica: 1.24 mM for ATP (pH 6.5, 37°C, Colombia variety) [Osses 2006]; 1.26 mM for ATP (pH 6.5, 37°C, Caturra variety) [Osses 2006]
Localisation in Coffea arabica: plasma membrane (inside-out vesicles) [Osses 2006]
pH optimum in Coffea arabica: 6.5 (enzyme from both variety Caturra susceptible to pathogen Hemileia vastatrix and variety Colombia, resitant to Hemileia vastatrix) [Osses 2006]
Temperature optimum in Coffea arabica: 40 °C (enzyme from both variety Caturra susceptible to pathogen Hemileia vastatrix and variety Colombia, resitant to Hemileia vastatrix) [Osses 2006]
Application in Coffea arabica: nutrition (treatment of coffee variety Caturra susceptible to pathogen Hemileia vastatrix and variety Colombia, resitant to Hemileia vastatrix, with soluble fraction of Hemileia vastatrix urediospores induces specific inhibition of resistant variety's Colombia H+-ATPase and proton pump activities) [Osses 2006]

Protein in Artocarpus altilis: breadfruit, cultivar Cannonball [Zhou 2018]
Natural substrates and products in Artocarpus altilis: ATP + H2O + H+[side 1] -> ADP + phosphate + H+[side 2] [Zhou 2018]
Localisation in Artocarpus altilis: microsome [Zhou 2018]; plasma membrane [Zhou 2018]
Source tissue in Artocarpus altilis: root [Zhou 2018]; stem [Zhou 2018]
Application in Artocarpus altilis: agriculture (there is a positive correlation between graft success and enzyme activity measured from the rootstock stem microsomes 2 months after grafting onto interspecific rootstocks, marang (Artocarpus odoratissimus) and pedalai (Artocarpus sericicarpus)) [Zhou 2018]
Names used in Artocarpus altilis: plasma membrane H+-ATPase [Zhou 2018]; PM H+-ATPase [Zhou 2018]

Protein in Camellia sinensis: cultivar Shu chazao [Zhang 2018b]
Natural substrates and products in Camellia sinensis: ATP + H2O + H+[side 1] -> ADP + phosphate + H+[side 2] [Zhang 2018b]
Activators (+) in Camellia sinensis: ATP (exogenously applied ATP induces increased enzyme activity in tea roots at both pH 4.0 and 5.0) [Zhang 2018b]
Inhibitors (-) in Camellia sinensis: vanadate [Zhang 2018b]
Function in Camellia sinensis: physiological function (the enzyme is involved in the lower accumulation of nitrogen in tea roots cultivated in nitrate nutrient at pH 4.0 than at pH 5.0) [Zhang 2018b]
Localisation in Camellia sinensis: plasma membrane [Zhang 2018b]
Source tissue in Camellia sinensis: root [Zhang 2018b]
Names used in Camellia sinensis: plasma membrane H+-ATPase [Zhang 2018b]; PM H+-ATPase [Zhang 2018b]

Protein in Sesuvium portulacastrum: K7TH91 [Fan 2018]
Natural substrates and products in Sesuvium portulacastrum: ATP + H2O + H+[side 1] -> ADP + phosphate + H+[side 2] [Fan 2018]
Function in Sesuvium portulacastrum: physiological function (the higher H+-pumping activity generated by the enzyme improves the growth of transgenic plants via regulating ion and reactive oxygen species homeostasis in plant cells under salinity stress (100-200 mM NaCl for 7-10 days)) [Fan 2018]
Localisation in Sesuvium portulacastrum: plasma membrane [Fan 2018]
Source tissue in Sesuvium portulacastrum: root [Fan 2018]
Cloning in Sesuvium portulacastrum: expressed in Arabidopsis thaliana [Fan 2018]
Names used in Sesuvium portulacastrum: AHA1 [Fan 2018]; plasma membrane H+-ATPase [Fan 2018]; PM H+-ATPase [Fan 2018]

Protein in Bombyx mori: B3VBE3 (B subunit; strains strain NB and 306) [Yang 2010b]
Expression in Bombyx mori: up-regulated (24 h after the larvae are infected with the Bombyx mori nucleopolyhedrovirus, the expression level of the V-ATPase B subunit in the midgut of the resistant strain NB is about 3times higher than in the susceptible strain 306 then the expression level of the V-ATPase B subunit decreases rapidly to a very low level) [Yang 2010b]
Localisation in Bombyx mori: membrane (goblet cell apical membrane) [Yang 2010b]
Source tissue in Bombyx mori: goblet cell [Yang 2010b]; larva [Yang 2010b]; midgut [Yang 2010b]
Names used in Bombyx mori: V-ATPase [Yang 2010b]; vacuolar-type ATPase [Yang 2010b]

Protein in Aquanectria submersa: studied in [Azevedo 2016]
Natural substrates and products in Aquanectria submersa: ATP + H2O + H+[side 1] -> ADP + phosphate + H+[side 2] [Azevedo 2016]
Activators (+) in Aquanectria submersa: Cu2+ (at longer exposure times (8 days) of Cu2+, the enzyme exhibits 2.3fold increased activity) [Azevedo 2016]
Inhibitors (-) in Aquanectria submersa: Cu2+ (short-term (10 min) exposure to copper (0.05 mM) completely inhibits the activity of the enzyme) [Azevedo 2016]; Zn2+ (short-term (10 min) exposure to zinc (0.25 mM) completely inhibits the activity of the enzyme) [Azevedo 2016]
Localisation in Aquanectria submersa: plasma membrane [Azevedo 2016]
Names used in Aquanectria submersa: plasma membrane H+-ATPase [Azevedo 2016]; PM H+-ATPase [Azevedo 2016]

Protein in Spinacia oleracea: cultivar Chaoji [Xu 2016]
Natural substrates and products in Spinacia oleracea: ATP + H2O + H+[side 1] -> ADP + phosphate + H+[side 2] [Xu 2016]
Expression in Spinacia oleracea: up-regulated (nitrate stress leads to higher enzyme activity) [Xu 2016]
Localisation in Spinacia oleracea: plasma membrane [Xu 2016]
Source tissue in Spinacia oleracea: root [Xu 2016]
Post-translational modification in Spinacia oleracea: phosphoprotein [Xu 2016]
Names used in Spinacia oleracea: plasma membrane H+-ATPase [Xu 2016]; PM H+-ATPase [Xu 2016]

Protein in Glycine max: studied in [Shen 2006]
Activators (+) in Glycine max: fusicoccin (activation of enzyme, treatment additionally leads to 35% increase in phosphorus uptake by roots in low-phosphorus nutrient solution) [Shen 2006]; iodoacetic acid (in roots in low-phosphorus nutrient solution, iodoacetic acid stimulates the activity of plasma membrane H+-ATPase and phosphorus uptake. The effect is blocked by naphthylphthalamic acid) [Shen 2006]
Inhibitors (-) in Glycine max: vanadate (inhibition of enzyme, treatment additionally leads to severe suppression of phosphorus uptake by roots in low-phosphorus nutrient solution) [Shen 2006]
Source tissue in Glycine max: root (involvement of plasma membrane H+-ATPase in the adaptation to phosphorus starvation) [Shen 2006]
Variants in Glycine max: transgenic Arabidopsis thaliana plants absorb more phosphorus under low-phosphorus conditions than wild-type. Increase in activity of enzyme by phosphorus starvation is caused by transcriptional and translational regulation [Shen 2006]
Cloning in Glycine max: expression in Arabidopsis thaliana [Shen 2006]

Protein in Pisum sativum: studied in [Sukhova 2018]
Natural substrates and products in Pisum sativum: ATP + H2O + H+[side 1] -> ADP + phosphate + H+[side 2] [Sukhova 2018]
Function in Pisum sativum: malfunction (inactivation of the enzyme can affect the CO2 uptake in a plant cell) [Sukhova 2018]
Localisation in Pisum sativum: plasma membrane [Sukhova 2018]; tonoplast [Sukhova 2018]
Source tissue in Pisum sativum: leaf [Sukhova 2018]
Names used in Pisum sativum: plasma membrane H+-ATPase [Sukhova 2018]

Protein in Nectria curta: studied in [Azevedo 2016]
Natural substrates and products in Nectria curta: ATP + H2O + H+[side 1] -> ADP + phosphate + H+[side 2] [Azevedo 2016]
Metals and ions in Nectria curta: Cu2+ (short-term (10 min) exposure to copper (0.25 mM) stimulates the activity of the enzyme. At longer exposure times (8 days) of Cu2+, the enzyme exhibits 1.7fold increased activity) [Azevedo 2016]; Zn2+ (short-term (10 min) exposure to zinc (0.25 mM) stimulates the activity of the enzyme) [Azevedo 2016]
Localisation in Nectria curta: plasma membrane [Azevedo 2016]
Names used in Nectria curta: plasma membrane H+-ATPase [Azevedo 2016]; PM H+-ATPase [Azevedo 2016]

Protein in Varicosporium elodeae: studied in [Azevedo 2016]
Natural substrates and products in Varicosporium elodeae: ATP + H2O + H+[side 1] -> ADP + phosphate + H+[side 2] [Azevedo 2016]
Metals and ions in Varicosporium elodeae: Zn2+ (at longer exposure times (8 days) of Zn2+, the enzyme exhibits 2.7fold increased activity) [Azevedo 2016]
Inhibitors (-) in Varicosporium elodeae: Cu2+ (short-term (10 min) exposure to copper (0.05 mM) completely inhibits the activity of the enzyme) [Azevedo 2016]
Localisation in Varicosporium elodeae: plasma membrane [Azevedo 2016]
Names used in Varicosporium elodeae: plasma membrane H+-ATPase [Azevedo 2016]; PM H+-ATPase [Azevedo 2016]

Protein in Kluyveromyces lactis: studied in [Sampedro 2007]
Reaction and mechanism in Kluyveromyces lactis: ATP + H2O + 4 H+[side 1] = ADP + phosphate + 4 H+[side 2] (binding of the nucleotide to the N-domain is coupled to the movement of a loop beta structure and to the exposure of the W505 residue located in the loop) [Sampedro 2007]
Substrates and products in Kluyveromyces lactis: ATP + H2O + H+/in -> ADP + phosphate + H+/out (reaction is slightly cooperative, Hill number 1.5, S0.5 value 0.8 mM ATP. Kd value of ATP 0.7 mM) [Sampedro 2007]
Inhibitors (-) in Kluyveromyces lactis: adenosine 5'-(beta,gamma-imido)-triphosphate (5 mM, 60% inhibition) [Sampedro 2007]; ADP (5 mM, 60% inhibition, Kd value 0.8 mM) [Sampedro 2007]
kcat in Kluyveromyces lactis: 3-6 s-1 for ATP (pH 6.8, 25°C) [Sampedro 2007]

Protein in Phytophthora nicotianae: PMA1b (Q0Q5F2) (gene PMA1b, protein sequence idetical to PMA1a; differenial expression during asexual development, with a more than 10fold increase in expression in germinated cysts) [Shan 2006]
Localisation in Phytophthora nicotianae: plasma membrane [Shan 2006]
Variants in Phytophthora nicotianae: enzyme is functional in Saccharomyces cerevisiae [Shan 2006]
Subunits in Phytophthora nicotianae: x * 116300, calculated [Shan 2006]
Molecular weight in Phytophthora nicotianae: 116300 Da (x * 116300, calculated) [Shan 2006]
Names used in Phytophthora nicotianae: PMA1 [Shan 2006]

Protein in Brassica napus: studied in [Kim 2013]
Activators (+) in Brassica napus: activity and translation of the plasma membrane H+-ATPase, as well as 14-3-3 proteins, increases after 3 days of cold stress. The increase in H+-ATPase activity during recovery for 2 h at 25°C is less pronounced, followed by decay to background levels within 24 h. H+-pumping increases after 15 min recovery. An increase in phosphorylation levels parallels the increase in H+-transport rate [Kim 2013]
Post-translational modification in Brassica napus: phosphoprotein (after cold stress, increase in phosphorylation levels parallels the increase in H+-transport rate) [Kim 2013]
Subunits in Brassica napus: x * 100000, SDS-PAGE [Kim 2013]
Molecular weight in Brassica napus: 100000 Da (x * 100000, SDS-PAGE) [Kim 2013]

Protein in Camelina sativa: studied in [Kim 2013]
Activators (+) in Camelina sativa: activity and translation of the plasma membrane H+-ATPase, as well as 14-3-3 proteins, increases after 3 days of cold stress. The increase in H+-ATPase activity is most dramatic in Camelina roots after recovery for 2 h at 25°C, followed by decay to background levels within 24 h. H+-pumping increases after 15 min recovery. An increase in phosphorylation levels parallels the increase in H+-transport rate [Kim 2013]
Post-translational modification in Camelina sativa: phosphoprotein (after cold stress, increase in phosphorylation levels parallels the increase in H+-transport rate) [Kim 2013]
Subunits in Camelina sativa: x * 100000, SDS-PAGE [Kim 2013]
Molecular weight in Camelina sativa: 100000 Da (x * 100000, SDS-PAGE) [Kim 2013]

Protein in Candida tropicalis: studied in [Goffeau 1981]
Substrates and products in Candida tropicalis: ATP + H2O + H+/in -> ADP + phosphate + H+/out [Goffeau 1981]
Inhibitors (-) in Candida tropicalis: distilbestrol [Goffeau 1981]; vanadate [Goffeau 1981]

Protein in Brassica oleracea var. italica: var. marathon [Lopez-Perez 2009]
Substrates and products in Brassica oleracea var. italica: ATP + H2O + H+/in -> ADP + phosphate + H+/out [Lopez-Perez 2009]
Source tissue in Brassica oleracea var. italica: root [Lopez-Perez 2009]
Names used in Brassica oleracea var. italica: plasma membrane H+-ATPase [Lopez-Perez 2009]

Protein in Manduca sexta: studied in [Yang 2010b]
Source tissue in Manduca sexta: midgut [Yang 2010b]
Names used in Manduca sexta: V-ATPase [Yang 2010b]; vacuolar-type ATPase [Yang 2010b]

Protein in Medicago truncatula: ha1 (Q9M4N3) [Krajinski 2014]
Function in Medicago truncatula: physiological function (a TNt1 insertion mutant is impaired in the development of arbuscules but not in root colonization by Rhizophagus irregularis hyphae. Artificial microRNA silencing of HA1 results in small and truncated arbuscules. Unlike the wild type, the mutant fails to show a positive growth response to mycorrhizal colonization under phosphate-limiting conditions. Mutants are unable to take up phosphate via the mycorrhizal pathway. In the apoplast of abnormal arbuscule-containing cells of the mutant pH is increased. HA1 may be crucial for building a proton gradient across the periarbuscular membrane and indispensible for the transfer of phosphate from the fungus to the plant) [Krajinski 2014]
Source tissue in Medicago truncatula: root (specific expression in arbuscule-containing root cells) [Krajinski 2014]
Names used in Medicago truncatula: HA1 [Krajinski 2014]

Protein in Vigna umbellata: studied in [Yang 2007a]
Inhibitors (-) in Vigna umbellata: Al3+ (inhibition of H+-ATPase activity, Mg2+ partly prevents) [Yang 2007a]
Application in Vigna umbellata: agriculture (addition of magnesium to toxic aluminium treatment helps maintain the tissue magnesium content and the activity of the plasma membrane H+-ATPase. These changes enhance the aluminium-dependent efflux of vitrate which provides extra protection from aluminium stress) [Yang 2007a]

Protein in Saccharomyces cerevisiae AH109: studied in [Billack 2010]; gene PMA1 [Billack 2009]
Natural substrates and products in Saccharomyces cerevisiae AH109: ATP + H2O + H+/in -> ADP + phosphate + H+/out [Billack 2010]

Protein in Leptosphaeria maculans: studied in [Remy 2008]
Variants in Leptosphaeria maculans: mutant 210 exhibits a single T-DNA insertion into the promoter region of PMA1 gene leading to twofold reduction in expression. Mutant displays a total loss of pathogenicity towards its host plant, it is unable to germinate on the host leaf surface [Remy 2008]

Protein in Bacillus subtilis / Micrococcus luteus / Staphylococcus aureus: studied in [Chan 2007]
Inhibitors (-) in Bacillus subtilis / Micrococcus luteus / Staphylococcus aureus: 2-phenyl-1,2-benzisoselenazol-3(2H)-one (i.e. ebselen, inhibition of enzyme results in inhibition of medium acidification. Fungicidal effect is at least in part due to interference with both the proton-translocating function and the ATPase activity of plasma membrane H+-ATPase) [Chan 2007]

Protein in Saccharomyces cerevisiae SY4: studied in [Petrov 2010, Petrov 2014, Petrov 2015]
Substrates and products in Saccharomyces cerevisiae SY4: ATP + H2O + H+/in -> ADP + phosphate + H+/out [Petrov 2010, Petrov 2014, Petrov 2015]

Protein in Saccharomyces cerevisiae SF838-5A: studied in [Diakov 2010]
Substrates and products in Saccharomyces cerevisiae SF838-5A: ATP + H2O + H+/in -> ADP + phosphate + H+/out [Diakov 2010]

Protein in Yarrowia lipolytica JM12: studied in [Dorighetto Cogo 2018]
Natural substrates and products in Yarrowia lipolytica JM12: ATP + H2O + H+[side 1] -> ADP + phosphate + H+[side 2] [Dorighetto Cogo 2018]

Protein in Saccharomyces cerevisiae YAK2: studied in [Pedersen 2018]
Natural substrates and products in Saccharomyces cerevisiae YAK2: ATP + H2O + H+[side 1] -> ADP + phosphate + H+[side 2] [Pedersen 2018]

Protein in Candida albicans S2: studied in [Orie 2017]
Natural substrates and products in Candida albicans S2: ATP + H2O + H+[side 1] -> ADP + phosphate + H+[side 2] [Orie 2017]

Protein in Aquanectria submersa UMB-135.01 / Nectria curta UMB-39.01 / Varicosporium elodeae UMB-142.01: studied in [Azevedo 2016]
Natural substrates and products in Aquanectria submersa UMB-135.01 / Nectria curta UMB-39.01 / Varicosporium elodeae UMB-142.01: ATP + H2O + H+[side 1] -> ADP + phosphate + H+[side 2] [Azevedo 2016]

Protein in Saccharomyces cerevisiae NY13: studied in [Lecchi 2005]

Natural substrates and products in Saccharomyces cerevisiae BY4741: ATP + H2O + H+/in -> ADP + phosphate + H+/out [Johnson 2010]

Protein in Candida albicans ATCC 96901: a fluconazole-resistant strain, gene PMA1 [Billack 2009]

Protein in Saccharomyces cerevisiae CG1945 / Saccharomyces cerevisiae EGY48: gene PMA1 [Billack 2009]

Protein in Zea mays Pioneer 3906: studied in [Wang 2013]

References:
[Watanabe 1993] Watanabe, Y.; Yamaguchi, M.; Sakamoto, J.; Tamai, Y. Characterization of plasma membrane H+-ATPase from salt-tolerant yeast Candida versatilis (1993), Yeast, 9, 213-220.
[Goffeau 1981] Goffeau, A.; Slayman, C.W. The proton-translocating ATPase of the fungal plasma membrane (1981), Biochim. Biophys. Acta, 639, 197-223.
[Lecchi 2005] Lecchi, S.; Allen, K.E.; Pardo, J.P.; Mason, A.B.; Slayman, C.W. Conformational changes of yeast plasma membrane H(+)-ATPase during activation by glucose: role of threonine-912 in the carboxy-terminal tail (2005), Biochemistry, 44, 16624-16632.
[Sampedro 2007] Sampedro, J.G.; Ruiz-Granados, Y.G.; Najera, H.; Tellez-Valencia, A.; Uribe, S. Fluorescence quenching by nucleotides of the plasma membrane H+-ATPase from Kluyveromyces lactis (2007), Biochemistry, 46, 5616-5622.
[Lobao 2007] Lobao, F.A.; Facanha, A.R.; Okorokov, L.A.; Dutra, K.R.; Okorokova-Facanha, A.L. Aluminum impairs morphogenic transition and stimulates H(+) transport mediated by the plasma membrane ATPase of Yarrowia lipolytica (2007), FEMS Microbiol. Lett., 274, 17-23.
[Shan 2006] Shan, W.; Liu, J.; Hardham, A.R. Phytophthora nicotianae PnPMA1 encodes an atypical plasma membrane H+ -ATPase that is functional in yeast and developmentally regulated (2006), Fungal Genet. Biol., 43, 583-592.
[Remy 2008] Remy, E.; Meyer, M.; Blaise, F.; Chabirand, M.; Wolff, N.; Balesdent, M.H.; Rouxel, T. The Lmpma1 gene of Leptosphaeria maculans encodes a plasma membrane H+-ATPase isoform essential for pathogenicity towards oilseed rape (2008), Fungal Genet. Biol., 45, 1122-1134.
[Chan 2007] Chan, G.; Hardej, D.; Santoro, M.; Lau-Cam, C.; Billack, B. Evaluation of the antimicrobial activity of ebselen: role of the yeast plasma membrane H+-ATPase (2007), J. Biochem. Mol. Toxicol., 21, 252-264.
[Shen 2006] Shen, H.; Chen, J.; Wang, Z.; Yang, C.; Sasaki, T.; Yamamoto, Y.; Matsumoto, H.; Yan, X. Root plasma membrane H+-ATPase is involved in the adaptation of soybean to phosphorus starvation (2006), J. Exp. Bot., 57, 1353-1362.
[Yang 2007a] Yang, J.L.; You, J.F.; Li, Y.Y.; Wu, P.; Zheng, S.J. Magnesium enhances aluminum-induced citrate secretion in rice bean roots (Vigna umbellata) by restoring plasma membrane H+-ATPase activity (2007), Plant Cell Physiol., 48, 66-73.
[Yang 2007b] Yang, Y.; Zhang, F.; Zhao, M.; An, L.; Zhang, L.; Chen, N. Properties of plasma membrane H+ -ATPase in salt-treated Populus euphratica callus (2007), Plant Cell Rep., 26, 229-235.
[Gevaudant 2007] Gevaudant, F.; Duby, G.; von Stedingk, E.; Zhao, R.; Morsomme, P.; Boutry, M. Expression of a constitutively activated plasma membrane H+-ATPase alters plant development and increases salt tolerance (2007), Plant Physiol., 144, 1763-1776.
[Osses 2006] Osses, L.R.; Godoy, C.A. Characterizing plasma membrane H+-ATPase in two varieties of coffee leaf (Coffea arabica L.) and its interaction with an elicitor fraction from the orange rust fungus (H. vastatrix Berk and Br.) race II (2006), Plant Physiol. Biochem., 44, 226-235.
[Lopez-Perez 2009] Lopez-Perez, L.; Martinez-Ballesta, M.d.e.l..C.; Maurel, C.; Carvajal, M. Changes in plasma membrane lipids, aquaporins and proton pump of broccoli roots, as an adaptation mechanism to salinity (2009), Phytochemistry, 70, 492-500.
[Johnson 2010] Johnson, R.M.; Allen, C.; Melman, S.D.; Waller, A.; Young, S.M.; Sklar, L.A.; Parra, K.J. Identification of inhibitors of vacuolar proton-translocating ATPase pumps in yeast by high-throughput screening flow cytometry (2010), Anal. Biochem., 398, 203-211.
[Billack 2010] Billack, B.; Pietka-Ottlik, M.; Santoro, M.; Nicholson, S.; Mlochowski, J.; Lau-Cam, C. Evaluation of the antifungal and plasma membrane H+-ATPase inhibitory action of ebselen and two ebselen analogs in S. cerevisiae cultures (2010), J. Enzyme Inhib. Med. Chem., 25, 312-317.
[Billack 2009] Billack, B.; Santoro, M.; Lau-Cam, C. Growth inhibitory action of ebselen on fluconazole-resistant Candida albicans: role of the plasma membrane H+-ATPase (2009), Microb. Drug Resist., 15, 77-83.
[Petrov 2010] Petrov, V.V. Point mutations in Pma1 H+-ATPase of Saccharomyces cerevisiae: influence on its expression and activity (2010), Biochemistry, 75, 1055-1063.
[Diakov 2010] Diakov, T.T.; Kane, P.M. Regulation of vacuolar proton-translocating ATPase activity and assembly by extracellular pH (2010), J. Biol. Chem., 285, 23771-23778.
[Yang 2010b] Yang, H.; Chen, H.; Chen, K.; Yao, Q.; Zhao, G.; Wu, C.; Lv, P.; Wang, L. Characterization and localization of the vacuolar-type ATPase in the midgut cells of silkworm (Bombyx mori) (2010), Z. Naturforsch. C, 64, 899-905.
[Petrov 2014] Petrov, V.; Ibragimov, R. Effect of point substitutions of Asp-714 and Asp-720 residues on the structure and function of the H+-ATPase of the yeast plasma membrane (2014), Appl. Biochem. Microbiol., 50, 508-515.
[Petrov 2015] Petrov, V. Role of loop L5-6 connecting transmembrane segments M5 and M6 in biogenesis and functioning of yeast Pma1 H+-ATPase (2015), Biochemistry, 80, 31-44.
[Wang 2013] Wang, X.; Qian, X.; Stumpf, B.; Fatima, A.; Feng, K.; Schubert, S.; Hanstein, S. Modulatory ATP binding to the E2 state of maize plasma membrane H+-ATPase indicated by the kinetics of vanadate inhibition (2013), FEBS J., 280, 4793-4806.
[Kim 2013] Kim, H.; Oh, J.; Luan, S.; Carlson, J.; Ahn, S. Cold stress causes rapid but differential changes in properties of plasma membrane H+-ATPase of camelina and rapeseed (2013), J. Plant Physiol., 170, 828-837.
[Krajinski 2014] Krajinski, F.; Courty, P.; Sieh, D.; Franken, P.; Zhang, H.; Bucher, M.; Gerlach, N.; Kryvoruchko, I.; Zoeller, D.; Udvardi, M.; Hause, B. The H+-ATPase HA1 of Medicago truncatula is essential for phosphate transport and plant growth during arbuscular mycorrhizal symbiosis (2014), Plant Cell, 26, 1808-1817.
[Sukhova 2018] Sukhova, E.; Sukhov, V. Dependence of the CO2 uptake in a plant cell on the plasma membrane H+-ATPase activity theoretical analysis (2018), Biochemistry (Moscow), 12, 146-159 .
[Drobny 2002] Drobny, M.; Schnoelzer, M.; Fiedler, S.; Luettge, U.; Fischer-Schliebs, E.; Christian, A.L.; Ratajczak, R. Phenotypic subunit composition of the tobacco (Nicotiana tabacum L.) vacuolar-type H+-translocating ATPase (2002), Biochim. Biophys. Acta, 1564, 243-255 .
[Dorighetto Cogo 2018] Dorighetto Cogo, A.J.; Dutra Ferreira, K.D.R.; Okorokov, L.A.; Ramos, A.C.; Facanha, A.R.; Okorokova-Facanha, A.L. Spermine modulates fungal morphogenesis and activates plasma membrane H+-ATPase during yeast to hyphae transition (2018), Biol. Open, 7, pii: bio029660 .
[Pedersen 2018] Pedersen, J.T.; Kanashova, T.; Dittmar, G.; Palmgren, M. Isolation of native plasma membrane H+-ATPase (Pma1p) in both the active and basal activation states (2018), FEBS Open Bio, 8, 774-783 .
[Orie 2017] Orie, N.N.; Warren, A.R.; Basaric, J.; Lau-Cam, C.; Pi?tka-Ottlik, M.; M?ochowski, J.; Billack, B. In vitro assessment of the growth and plasma membrane H+-ATPase inhibitory activity of ebselen and structurally related selenium- and sulfur-containing compounds in Candida albicans (2017), J. Biochem. Mol. Toxicol., 31, e21892 .
[Zhang 2018a] Zhang, M.; Ding, M.; Xu, F.; Afzal, M.; Chen, X.; Zeng, H.; Yan, F.; Zhu, Y. Involvement of plasma membrane H+-ATPase in the ammonium-nutrition response of barley roots (2018), J. Plant Nutr. Soil Sci., 181, 878-885 .
[Azevedo 2016] Azevedo, M.M.; Guimaraes-Soares, L.; Pascoal, C.; Cassio, F. Copper and zinc affect the activity of plasma membrane H+-ATPase and thiol content in aquatic fungi (2016), Microbiology, 162, 740-747 .
[Zhou 2018] Zhou, Y.; Underhill, S.J.R. Plasma membrane H+ -ATPase activity and graft success of breadfruit (Artocarpus altilis) onto interspecific rootstocks of marang (A. odoratissimus) and pedalai (A. sericicarpus) (2018), Plant Biol., 20, 978-985 .
[Zhang 2018b] Zhang, X.; Chen, L.; Wu, H.; Liu, L.; Wan, X. Root plasma membrane H+-ATPase is involved in low pH-inhibited nitrogen accumulation in tea plants (Camellia sinensis L.) (2018), Plant Growth Regul., 68, 423-432 .
[Xu 2016] Xu, H.; Zhao, X.; Guo, C.; Chen, L.; Li, K. Spinach 14-3-3 protein interacts with the plasma membrane H+-ATPase and nitrate reductase in response to excess nitrate stress (2016), Plant Physiol. Biochem., 106, 187-197 .
[Fan 2018] Fan, Y.; Wan, S.; Jiang, Y.; Xia, Y.; Chen, X.; Gao, M.; Cao, Y.; Luo, Y.; Zhou, Y.; Jiang, X. Over-expression of a plasma membrane H+-ATPase SpAHA1 conferred salt tolerance to transgenic Arabidopsis (2018), Protoplasma, 255, 1827-1837 .